Ortholog: probable RcsB/C two-component-system connector
KEGG ortholog K21974
Symbol: ycgZ

Functional classification
* KEGG Orthology (KO) > Not Included in Pathway or Brite > Unclassified: signaling and cellular processes > Signaling proteins

Genes in model organisms
* Escherichia coli K-12 MG1655: ycgZ

References
* Tschowri N et al. The BLUF-EAL protein YcgF acts as a direct anti-repressor in a blue-light response of Escherichia coli. Genes Dev 23:522-34 (2009) PMID:19240136
